MNXR179957: Bc6

Reaction: C00025_biomass (MNXM496835) + a tRNAGln (MNXM71) = Glu-tRNA(Gln) (MNXM731038)
Not balanced or not checked.

The same reaction in each source database:
- ModelSEED rxn31642 (Bc6): Glu-tRNA(Gln) = tRNA(Gln) + C00025_biomass
